Class: catalytic receptor

Ligands:
- Endogenous: SVEP1 [SVEP1] (binding; human; PMID 22654117)
- BOP (antagonist; pKd 11.5; human; PMID 12033947)

Target: integrin, alpha 9 subunit
Family: Integrins
Genes: human ITGA9; mouse Itga9; rat Itga9